Organism: Bos taurus
Type: enzyme
General function: Involved in voltage-gated potassium channel activity
Specific function: Inhibits CBL-SH3KBP1 complex mediated down-regulation of EGFR signaling by sequestration of SH3KBP1. Binds to SH3KBP1 and prevents its interaction with CBL and inhibits translocation of SH3KBP1 to EGFR containing vesicles upon EGF stimulation.

Associated metabolites
Potassium

Protein: SH3KBP1-binding protein 1 (gene SHKBP1, UniProt A3KMV1, BMDBP02641)